Pathway: L-arginine biosynthesis
Organism: Alkalilimnicola ehrlichii (strain ATCC BAA-1101 / DSM 17681 / MLHE-1)

Class: Amino-acid biosynthesis

Sub-pathway: L-arginine from L-ornithine and carbamoyl phosphate
Step 2 of 3: Argininosuccinate synthase, gene argG (Mlg_0601), UniProt Q0AB32, EC 6.3.4.5
  L-citrulline + L-aspartate + ATP = 2-(N(omega)-L-arginino)succinate + AMP + diphosphate + H(+) [RHEA:10932]
  Location: Cytoplasm
  Evidence for the pathway: by sequence model
Step 3 of 3: Argininosuccinate lyase, gene argH (Mlg_2673), UniProt Q0A574, EC 4.3.2.1
  2-(N(omega)-L-arginino)succinate = fumarate + L-arginine [RHEA:24020]
  Location: Cytoplasm
  Evidence for the pathway: by sequence model

Sub-pathway: N(2)-acetyl-L-ornithine from L-glutamate
Step 2 of 4: Acetylglutamate kinase, gene argB (Mlg_0084), UniProt Q0ACJ6, EC 2.7.2.8
  N-acetyl-L-glutamate + ATP = N-acetyl-L-glutamyl 5-phosphate + ADP [RHEA:14629]
  Location: Cytoplasm
  Function: Catalyzes the ATP-dependent phosphorylation of N-acetyl-L-glutamate.
  Evidence for the pathway: by sequence model
Step 3 of 4: N-acetyl-gamma-glutamyl-phosphate reductase, gene argC (Mlg_0434), UniProt Q0ABJ9, EC 1.2.1.38
  N-acetyl-L-glutamate 5-semialdehyde + phosphate + NADP(+) = N-acetyl-L-glutamyl 5-phosphate + NADPH + H(+) [RHEA:21588]
  Location: Cytoplasm
  Evidence for the pathway: by sequence model
